Curated chemical-gene interactions, Comparative Toxicogenomics Database
Organism: Cricetinae

The compound results in decreased expression of protein:
- GC (PMID 3115882)

Compound: Acetaminophen (MeSH D000082)
